Ortholog: tripartite motif-containing protein 39 / bloodthirsty-related gene family protein
KEGG ortholog K12015
Symbol: TRIM39, BTR
EC: 2.3.2.27

Genes in model organisms:
Homo sapiens (human): TRIM39-RPP21, TRIM39
Mus musculus (house mouse): Trim39
Rattus norvegicus (rat): Trim39
